MNXR193759: UDP-2,3-diacylglucosamine diphosphatase

Reaction: UMP (MNXM1104823) + lipid X (P. gingivalis) (MNXM1132804) + 2 H(+) (MNXM1) = UDP-2-N-[(3R)-3-hydroxy-16-methylhexadecanoyl]-3-O-[(3R)-3-hydroxyhexadecanoyl]-alpha-D-glucosamine (MNXM1132805) + H2O (WATER)
Mass and charge balanced.
Compounds:
- UMP (MNXM1104823; chebi:57865), C9H11N2O9P, charge -2, SMILES O=C1C=CN([C@@H]2O[C@H](COP(=O)([O-])[O-])[C@@H](O)[C@H]2O)C(=O)N1
- lipid X (P. gingivalis) (MNXM1132804; metacycM:CPD-24231), C39H74NO12P, charge -2, SMILES CCCCCCCCCCCCC[C@@H](O)CC(=O)O[C@H]1[C@H](O)[C@@H](CO)O[C@H](OP(=O)([O-])[O-])[C@@H]1NC(=O)C[C@H](O)CCCCCCCCCCCC(C)C
- H(+) (MNXM1; mnx:PROTON), H, charge 1, SMILES [H+]
- UDP-2-N-[(3R)-3-hydroxy-16-methylhexadecanoyl]-3-O-[(3R)-3-hydroxyhexadecanoyl]-alpha-D-glucosamine (MNXM1132805; metacycM:CPD-24232), C48H85N3O20P2, charge -2, SMILES CCCCCCCCCCCCC[C@@H](O)CC(=O)O[C@H]1[C@H](O)[C@@H](CO)O[C@H](OP(=O)([O-])OP(=O)([O-])OC[C@H]2O[C@@H](N3C=CC(=O)NC3=O)[C@H](O)[C@@H]2O)[C@@H]1NC(=O)C[C@H](O)CCCCCCCCCCCC(C)C
- H2O (WATER; mnx:WATER), H2O, charge 0, SMILES [H]O[H]
EC numbers: 3.6.1.54 (UDP-2,3-diacylglucosamine diphosphatase)

The same reaction in each source database:
- MetaCyc RXN-22239: UDP-2-N-[(3R)-3-hydroxy-16-methylhexadecanoyl]-3-O-[(3R)-3-hydroxyhexadecanoyl]-alpha-D-glucosamine + H2O => lipid X (P. gingivalis) + UMP + 2 H+
